Organism: Lactobacillus delbrueckii subsp. bulgaricus (strain ATCC BAA-365 / Lb-18)

Member: D-alanyl carrier protein, gene dltC (LBUL_1983), UniProt Q047K9
  Location: Cytoplasm
  Function: Carrier protein involved in the D-alanylation of lipoteichoic acid (LTA). The loading of thioester-linked D-alanine onto DltC is catalyzed by D-alanine--D-alanyl carrier protein ligase DltA. The DltC-carried D-alanyl group is further transferred to cell membrane phosphatidylglycerol (PG) by forming an ester bond, probably catalyzed by DltD. D-alanylation of LTA plays an important role in modulating the properties of the cell wall in Gram-positive bacteria, influencing the net charge of the cell wall.
  Evidence for the pathway: by sequence model

Pathway: lipoteichoic acid biosynthesis (cell wall biogenesis) in Lactobacillus delbrueckii subsp. bulgaricus (strain ATCC BAA-365 / Lb-18).
